A KEGG ortholog group

Functional classification:
  KEGG Orthology (KO) > Brite Hierarchies > Protein families: signaling and cellular processes > Transporters
  Transporters > Solute carrier family (SLC) > SLC7: Cationic amino acid transporter/glycoprotein-associated

The ortholog described above: solute carrier family 7 (L-type amino acid transporter), member 12/13
KEGG ortholog K13870
Symbol: SLC7A12_13, AGT1

Genes in model organisms:
  Homo sapiens (human): SLC7A13
  Mus musculus (house mouse): Slc7a12, Slc7a13
  Rattus norvegicus (rat): 134485876, Slc7a12, Slc7a13

Cross-references:
  TC: 2.A.3.8.8 2.A.3.8.14 2.A.3.8.24

References:
  Matsuo H et al. Identification of a novel Na+-independent acidic amino acid transporter with structural similarity to the member of a heterodimeric amino acid transporter family associated with unknown heavy chains. J Biol Chem 277:21017-26 (2002) doi:10.1074/jbc.M200019200
  Chairoungdua A et al. Identification and characterization of a novel member of the heterodimeric amino acid transporter family presumed to be associated with an unknown heavy chain. J Biol Chem 276:49390-9 (2001) doi:10.1074/jbc.M107517200
